EC 4.1.2.17: L-fuculose-phosphate aldolase (BRENDA) (part 1 of 2)
Reaction: L-Fuculose 1-phosphate = glycerone phosphate + (S)-lactaldehyde
Class: Lyases > Carbon-carbon lyases > Aldehyde-lyases
Synonyms: aldolase, L-fuculose phosphate, L-Fuculose phosphate aldolase, L-Fuculose 1-phosphate aldolase, L-Fuculose-1-P aldolase, Fuc-1PA, L-fuculose-1-phosphate aldolase, L-Fuc1P aldolase, FucA, F-1PA, fuculose-1-phosphate aldolase, L-fuculose-phosphate aldolase, fuculose aldolase
BRENDA pathways: chorismate metabolism; degradation of hexoses; degradation of pentoses
KEGG pathways: Fructose and mannose metabolism; Microbial metabolism in diverse environments; Propanoate metabolism
MetaCyc pathways: D-arabinose degradation II; L-fucose degradation I; lactate biosynthesis (archaea)

Protein in Escherichia coli: K12 [Chen 1987]; studied in [Ghalambor 1962, Ghalambor 1966, Feingold 1972, Hixon 1996, Dreyer 1996a, Dreyer 1993, Dreyer 1996b, Garcia-Junceda 1995, Samuel 2001, Sanchez-Moreno 2004, Ardao 2006, Suau 2008, Jimenez 2009, Garrabou 2010, Sans 2012, Garrabou 2011, Li 2018]; fucA (P0AB87) [Joerger 2000a, Joerger 2000b, Li 2017, Camps Bres 2015, Lee 2017]
Reaction and mechanism in Escherichia coli: L-Fuculose 1-phosphate = glycerone phosphate + (S)-lactaldehyde (mechanism) [Dreyer 1996a]
Natural substrates and products in Escherichia coli: L-Fuculose 1-phosphate -> ? (initial step in the metabolism of L-fucose) [Ghalambor 1962]; fucose metabolism [Joerger 2000a]; L-fuculose 1-phosphate <=> glycerone phosphate + (S)-lactaldehyde [Joerger 2000b]; dihydroxyacetone phosphate + D-glyceraldehyde 3-phosphate <=> ? [Suau 2008]; dihydroxyacetone phosphate + L-lactaldehyde <=> L-fuculose 1-phosphate [Suau 2008, Jimenez 2009]; L-fuculose 1-phosphate -> glycerone phosphate + (S)-lactaldehyde [Li 2017, Camps Bres 2015]; Glycerone phosphate + (S)-lactaldehyde -> L-Fuculose 1-phosphate [Lee 2017]
Substrates and products in Escherichia coli: L-fuculose 1-phosphate -> glycerone phosphate + (S)-lactaldehyde [Chen 1987, Ghalambor 1962, Ghalambor 1966, Feingold 1972, Hixon 1996, Dreyer 1996a, Dreyer 1993, Dreyer 1996b, Garcia-Junceda 1995, Joerger 2000a, Ardao 2006]; 6-Deoxy-L-sorbose 1-phosphate -> ? (about 5% of the activity with L-fuculose 1-phosphate) [Ghalambor 1962, Ghalambor 1966]; D-Fructose 1,6-diphosphate -> ? (about 4% of the activity with L-fuculose 1-phosphate) [Ghalambor 1962, Ghalambor 1966]; D-Fructose 1-phosphate -> ? (about 4% of the activity with L-fuculose 1-phosphate) [Ghalambor 1962, Ghalambor 1966]; D-Ribulose 1,5-diphosphate -> ? (about 6% of the activity with L-fuculose 1-phosphate) [Ghalambor 1962, Ghalambor 1966]; Glycerone phosphate + (R)-lactaldehyde -> 6-Deoxy-D-psicose 1-phosphate (at 73% of the activity with (S)-lactaldehyde) [Ghalambor 1962, Ghalambor 1966, Feingold 1972]; Glycerone phosphate + (S)-lactaldehyde -> L-Fuculose 1-phosphate [Ghalambor 1962, Ghalambor 1966]; glycerone phosphate + D-glyceraldehyde -> D-psicose 1-phosphate (at 33% of the activity with (S)-lactaldehyde) [Ghalambor 1962, Ghalambor 1966, Feingold 1972]; Glycerone phosphate + glycolaldehyde -> D-Ribulose 1-phosphate (at 10% of the activity with (S)-lactaldehyde) [Ghalambor 1962, Ghalambor 1966, Feingold 1972]; glycerone phosphate + L-glyceraldehyde -> L-tagatose 1-phosphate (at 33% of the activity with (S)-lactaldehyde) [Ghalambor 1962, Ghalambor 1966, Feingold 1972]; L-fuculose 1-phosphate <=> glycerone phosphate + (S)-lactaldehyde [Samuel 2001]; (S)-Cbz-alaninal + dihydroxyacetone phosphate -> (3R,4R,5S)-5-(benzyloxycarbonylamino)-5,6-dideoxy-1-phosphonohex-2-ulose [Suau 2008]; dihydroxyacetone phosphate -> methylglyoxal + phosphate [Suau 2008]; dihydroxyacetone + (R)-N-benzyloxycarbonyl-alaninal -> 5-[[(benzyloxy)carbonyl]amino]-5,6-dideoxy-1-O-phosphonato-D-erythro-hex-2-ulose [Garrabou 2010]; dihydroxyacetone + (S)-N-benzyloxycarbonyl-alaninal -> 5-[[(benzyloxy)carbonyl]amino]-5,6-dideoxy-1-O-phosphonato-D-erythro-hex-2-ulose [Garrabou 2010]; dihydroxyacetone + benzyl (2R)-2-formylpyrrolidine-1-carboxylate -> (3R,4R)-4-[1-[(benzyloxy)carbonyl]pyrrolidin-2-yl]-3,4-dihydroxy-2-oxobutyl phosphate [Garrabou 2010]; dihydroxyacetone + benzyl (2S)-2-formylpyrrolidine-1-carboxylate -> (3R,4S)-4-[1-[(benzyloxy)carbonyl]pyrrolidin-2-yl]-3,4-dihydroxy-2-oxobutyl phosphate [Garrabou 2010]; dihydroxyacetone + benzyl [(2R)-3-methyl-1-oxobutan-2-yl]carbamate -> (3R,4R,5R)-5-[[(benzyloxy)carbonyl]amino]-3,4-dihydroxy-6-methyl-2-oxoheptyl phosphate [Garrabou 2010]
Substrates and products in Escherichia coli: dihydroxyacetone + benzyl [(2R)-4-methyl-1-oxopentan-2-yl]carbamate -> (3R,4R,5R)-5-[[(benzyloxy)carbonyl]amino]-3,4-dihydroxy-7-methyl-2-oxooctyl phosphate [Garrabou 2010]; dihydroxyacetone + benzyl [(2S)-3-methyl-1-oxobutan-2-yl]carbamate -> (3R,4R,5R)-5-[[(benzyloxy)carbonyl]amino]-3,4-dihydroxy-6-methyl-2-oxoheptyl phosphate + (3R,4S,5R)-5-[[(benzyloxy)carbonyl]amino]-3,4-dihydroxy-6-methyl-2-oxoheptyl phosphate (product: 70:30 product ratio) [Garrabou 2010]; dihydroxyacetone + benzyl [(2S)-4-methyl-1-oxopentan-2-yl]carbamate -> (3R,4R,5R)-5-[[(benzyloxy)carbonyl]amino]-3,4-dihydroxy-7-methyl-2-oxooctyl phosphate [Garrabou 2010]; dihydroxyacetone + benzyl [(3S)-3-methyl-1-oxopentan-2-yl]carbamate -> (3R,4R,5R,6S)-5-(((benzyloxy)carbonyl)amino)-3,4-dihydroxy-6-methyl-2-oxooctyl phosphate + (3R,4S,5R,6S)-5-(((benzyloxy)carbonyl)amino)-3,4-dihydroxy-6-methyl-2-oxooctyl phosphate (product: 78:22 product ratio) [Garrabou 2010]; L-fuculose 1-phosphate -> dihydroxyacetone phosphate + (S)-lactaldehyde [Garrabou 2010]; (R)-N-benzyloxycarbonyl-prolinal is not a substrate for the wild type enzyme [Garrabou 2010]; dihydroxyacetone phosphate + (S)-Cbz-alaninal -> ? [Sans 2012]; dihydroxyacetone phosphate + N-Cbz-(2R)-2-amino-3-methylbutanal -> N-Cbz-5-amino-1,3,4-trihydroxyoctan-2-one (wild-type 65% aldol adduct formed, mutant F131A, 76% aldol adduct formed) [Garrabou 2011]; dihydroxyacetone phosphate + N-Cbz-(2R)-2-amino-4-methylpentanal -> N-Cbz-5-amino-1,3,4-trihydroxy-7-methyloctan-2-one [Garrabou 2011]; dihydroxyacetone phosphate + N-Cbz-(2S)-2-amino-3-methylbutanal -> N-Cbz-5-amino-1,3,4-trihydroxyoctan-2-one (wild-type 48% aldol adduct formed, mutant F131A, 60% aldol adduct formed) [Garrabou 2011]; dihydroxyacetone phosphate + N-Cbz-(2S)-2-aminopropanal -> N-Cbz-5-amino-1,3,4-trihydroxyhexan-2-one (wild-type 65% aldol adduct formed, mutant F131A, 64% aldol adduct formed) [Garrabou 2011]; dihydroxyacetone phosphate + N-Cbz-aminoacetaldehyde -> N-Cbz-5-amino-1,3,4-trihydroxypentan-2-one (wild-type 63% aldol adduct formed, mutant F131A, 50% aldol adduct formed) [Garrabou 2011]; (2R)-2,3-dihydroxy-4-nitrobutanal -> (1S,2R,3R,4R,5R,6R)-1-hydroxymethyl-6-nitrocyclohexane-1,2,3,4,5-pentol + (1R,2R,3R,4R,5S,6S)-1-hydroxymethyl-6-nitrocyclohexane-1,2,3,4,5-pentol [Camps Bres 2015]; (2S)-2,3-dihydroxy-4-nitrobutanal -> (1R,2R,3R,4S,5S,6S)-1-hydroxymethyl-6-nitrocyclohexane-1,2,3,4,5-pentol + (1S,2R,3S,4S,5R,6R)-1-(hydroxymethyl)-6-nitrocyclohexane-1,2,3,4,5-pentol [Camps Bres 2015]
Substrates and products in Escherichia coli: 3-hydroxy-4-nitrobutanal -> (1S,2R,3R,5S,6R)-1-hydroxymethyl-6-nitrocyclohexane-1,2,3,5-tetraol + (1R,2R,3R,5R,6S)-1-hydroxymethyl-6-nitrocyclohexane-1,2,3,5-tetraol [Camps Bres 2015]; 4-nitrobutanal -> (1R,2R,3S,6S)-1-hydroxymethyl-6-nitrocyclohexane-1,2,3-triol + (1S,2R,3R,6R)-1-hydroxymethyl-6-nitrocyclohexane-1,2,3-triol [Camps Bres 2015]; dimethoxyacetaldehyde + glycerone phosphate -> (3R,4S)-3,4-dihydroxy-5,5-dimethoxy-2-oxopentyl phosphate [Camps Bres 2015]; D-ribose 1-phosphate -> glycerone phosphate + glycolaldehyde [Li 2018]; glycerone phosphate + D-glyceraldehyde -> D-psicose 1-phosphate [Lee 2017]; glycerone phosphate + D-glyceraldehyde -> D-sorbose 1-phosphate [Lee 2017]; glycerone phosphate + L-glyceraldehyde -> L-tagatose 1-phosphate [Lee 2017]; glycerone phosphate + L-glyceraldehyde -> L-fructose 1-phosphate [Lee 2017]
Metals and ions in Escherichia coli: Ca2+ (divalent cation required) [Ghalambor 1962, Feingold 1972]; Ca2+ (0.01 M, restores activity after dialysis with EDTA) [Ghalambor 1962]; Mg2+ (divalent cation required) [Ghalambor 1962, Feingold 1972]; Mg2+ (0.01 M, restores activity after dialysis with EDTA) [Ghalambor 1962, Feingold 1972]; Mn2+ (divalent cation required) [Ghalambor 1962, Feingold 1972]; Mn2+ (0.01 M, restores activity after dialysis with EDTA) [Ghalambor 1962, Feingold 1972]; Co2+ (can substitute for the naturally occuring Zn2+, with somewhat higher activity) [Hixon 1996]; Zn2+ (contains tightly bound Zn2+) [Hixon 1996]; Zn2+ (required) [Dreyer 1993]; Zn2+ (optimal concentration: 0.01 mM) [Garcia-Junceda 1995]; Zn2+ [Joerger 2000b, Jimenez 2009]
Inhibitors (-) in Escherichia coli: EDTA [Ghalambor 1962, Feingold 1972]; Phosphoglycolohydroxamate [Dreyer 1996a]; Zn2+ (inhibitory effect of Zn2+ on his-tagged enzyme, but not on the native enzyme) [Ardao 2006]; (S)-Cbz-alaninal (non-competitive inhibition) [Suau 2008]; methylglyoxal (competitive inhibition) [Suau 2008]; 1,4-dideoxy-1,4-imino-L-arabinitol [Garrabou 2010]; 1,4-dideoxy-1,4-iminod-arabinitol [Garrabou 2010]; D-fagomine [Garrabou 2010]; L-fagomine [Garrabou 2010]
KM in Escherichia coli: 0.7 mM for L-Fuculose 1-phosphate [Ghalambor 1962, Ghalambor 1966, Feingold 1972]; 0.5 mM for L-Fuculose 1-phosphate (pH 7.5, 37°C, Y113F mutant) [Joerger 2000a]; 1.8 mM for L-Fuculose 1-phosphate (pH 7.5, 37°C, R212A mutant) [Joerger 2000a]; 2 mM for L-Fuculose 1-phosphate (pH 7.5, 37°C, wild-type enzyme) [Joerger 2000a]; 3 mM for L-Fuculose 1-phosphate (pH 7.5, 37°C, E214D mutant) [Joerger 2000a]; 3 mM for L-Fuculose 1-phosphate (pH 7.5, 37°C, E215A mutant) [Joerger 2000a]; 4.4 mM for L-Fuculose 1-phosphate (pH 7.5, 37°C, Y209F mutant) [Joerger 2000a]; 6 mM for L-Fuculose 1-phosphate (pH 7.5, 37°C, E214Q and T26A mutant) [Joerger 2000a]; 7 mM for L-Fuculose 1-phosphate (pH 7.5, 37°C, K207A mutant) [Joerger 2000a]; 8 mM for L-Fuculose 1-phosphate (pH 7.5, 37°C, E214A mutant) [Joerger 2000a]; 11 mM for L-Fuculose 1-phosphate (pH 7.5, 37°C, F206W mutant) [Joerger 2000a]; 22 mM for L-Fuculose 1-phosphate (pH 7.5, 37°C, F131A mutant) [Joerger 2000a]; 74 mM for L-Fuculose 1-phosphate (pH 7.5, 37°C, E214L mutant) [Joerger 2000a]; 2.2 mM for L-Fuculose 1-phosphate (pH 7.5, 37°C, wild-type) [Joerger 2000b]; 130 mM for L-Fuculose 1-phosphate (pH 7.5, 37°C, N29Q mutant) [Joerger 2000b]; 54.7 mM for dihydroxyacetone phosphate [Suau 2008]; for FucA catalysis, the rate of the aldol addition reaction of dihydroxyaceone phosphate to N-Cbz-amino aldehydes in borate is between 2 to 10 times faster than that inTEA buffer. Moreover, the yields of aldol adduct improve between 1.5 to 4-fold for both FucA wild-type and the F131A mutant [Garrabou 2011]
kcat in Escherichia coli: 0.4 s-1 for L-Fuculose 1-phosphate (pH 7.5, 37°C, Y113F mutant) [Joerger 2000a]; 0.6 s-1 for L-Fuculose 1-phosphate (pH 7.5, 37°C, F131A mutant) [Joerger 2000a]; 1.3 s-1 for L-Fuculose 1-phosphate (pH 7.5, 37°C, Y209F mutant) [Joerger 2000a]; 4 s-1 for L-Fuculose 1-phosphate (pH 7.5, 37°C, T26A mutant) [Joerger 2000a]; 8 s-1 for L-Fuculose 1-phosphate (pH 7.5, 37°C, F206W mutant) [Joerger 2000a]; 12 s-1 for L-Fuculose 1-phosphate (pH 7.5, 37°C, R212A mutant) [Joerger 2000a]; 13 s-1 for L-Fuculose 1-phosphate (pH 7.5, 37°C, E214L mutant) [Joerger 2000a]; 19 s-1 for L-Fuculose 1-phosphate (pH 7.5, 37°C, wild-type enzyme and E214A mutant) [Joerger 2000a]; 20 s-1 for L-Fuculose 1-phosphate (pH 7.5, 37°C, E214D and K207A mutant) [Joerger 2000a]; 21 s-1 for L-Fuculose 1-phosphate (pH 7.5, 37°C, E214Q mutant) [Joerger 2000a]; 22 s-1 for L-Fuculose 1-phosphate (pH 7.5, 37°C, E215A mutant) [Joerger 2000a]; 5.5 s-1 for L-Fuculose 1-phosphate (pH 7.5, 37°C, N29Q mutant) [Joerger 2000b]; 19 s-1 for L-Fuculose 1-phosphate (pH 7.5, 37°C, wild-type) [Joerger 2000b]; 0.36 s-1 for dihydroxyacetone phosphate [Suau 2008]; 19.3 s-1 for dihydroxyacetone phosphate [Jimenez 2009]
Specific activity in Escherichia coli: 0.00055 µmol/min/mg (H218N mutant) [Samuel 2001]; 0.0011 µmol/min/mg (D76E mutant) [Samuel 2001]; 0.0012 µmol/min/mg (D120N mutant) [Samuel 2001]; 0.0013 µmol/min/mg (K42M mutant) [Samuel 2001]; 0.0061 µmol/min/mg (N28A mutant) [Samuel 2001]; 0.0063 µmol/min/mg (H97N mutant) [Samuel 2001]; 0.0085 µmol/min/mg (wild-type) [Samuel 2001]; 0.0122 µmol/min/mg (E142Q mutant) [Samuel 2001]; 10 µmol/min/mg [Suau 2008]
Variants in Escherichia coli: D120N (mutant with reduced specific activity) [Samuel 2001]; D76E (mutant with reduced specific activity) [Samuel 2001]; E142Q (mutant with increased specific activity) [Samuel 2001]; H218N (mutant with reduced specific activity) [Samuel 2001]; H97N (mutant with reduced specific activity) [Samuel 2001]; K42M (mutant with reduced specific activity, can be inhibited by excess Zn2+) [Samuel 2001]; N28A (mutant with reduced specific activity) [Samuel 2001]; E73Q (no enzyme activity) [Joerger 2000b]; E73Q/Y113F/Y209F (no enzyme activity) [Joerger 2000b]; E73S (no enzyme activity) [Joerger 2000b]; N29L (decreased kcat, increased Km) [Joerger 2000b]; N29L/S71A (no enzyme activity) [Joerger 2000b]; S71N (no enzyme activity) [Joerger 2000b]; F131A (the mutant has 1% retroaldol activity with L-fuculose-1-phosphate as compared to the wild type enzyme. The mutant uses (R)-N-benzyloxycarbonyl-prolinal as substrate and is highly stereoselective both with (R)-and with (S)-N-benzyloxycarbonyl-prolinal, exclusively producing the anti- and syn-aldol adducts, respectively) [Garrabou 2010]; F131A/Del(207-215) (inactive) [Garrabou 2010]; F131A/F206A (the relative activity of F131A/F206A towards L-fuculose-1-phosphate is approximately less than 0.5% as compared to the wild type enzyme) [Garrabou 2010]; F131A/Y113A (inactive) [Garrabou 2010]; F206A (the mutant has 22% retroaldol activity with L-fuculose-1-phosphate as compared to the wild type enzyme) [Garrabou 2010]; the deletion mutants Del(211-215) and Del(207-215) show 11% and 2% retroaldol activity with L-fuculose-1-phosphate, respectively, as compared to the wild type enzyme [Garrabou 2010]; Y113A (the mutant has 0.5% retroaldol activity with L-fuculose-1-phosphate as compared to the wild type enzyme) [Garrabou 2010]; F131A (mutant with improved catalyti activity) [Garrabou 2011]
Subunits in Escherichia coli: tetramer (4 * 23775, calculation from nucleotide sequence) [Dreyer 1993]; tetramer (4 * 24000) [Dreyer 1996b]; tetramer [Suau 2008]; homotetramer [Jimenez 2009]
Molecular weight in Escherichia coli: 23775 Da (4 * 23775, calculation from nucleotide sequence) [Dreyer 1993]; 24000 Da (4 * 24000) [Dreyer 1996b]; 24000 Da (monomer) [Suau 2008]
pH optimum in Escherichia coli: 7.2 [Ghalambor 1962, Feingold 1972]; 6.9-7.2 [Ghalambor 1966]; 7.5 (FucA activity assay) [Suau 2008]
pH range in Escherichia coli: 6.4-8.8 (pH 6.4: about 30% of maximal activity, pH 8.8: about 40% of maximal activity) [Ghalambor 1962]; 6.5-8 (approximately 50% of maximal activity at pH 6.5 and at pH 8) [Ghalambor 1966]; 6.5-8.2 (approximately 50% of maximal activity at pH 6.5 and at pH 8.2) [Ghalambor 1966]
Temperature optimum in Escherichia coli: 25 °C (FucA activity assay) [Suau 2008]
Stability in Escherichia coli: 10-20% of the activity is lost over a period of several months of storage with repeated freezing and thawing [Ghalambor 1966]
Storage in Escherichia coli: -16°C, 10-20% of the activity is lost over a period of several months of storage with repeated freezing and thawing [Ghalambor 1966]
Crystal structure in Escherichia coli: cocrystallized with phosphoglycolohydroxamate [Samuel 2001]; hanging drop vapor diffusion method [Joerger 2000b]
Cloning in Escherichia coli: homologous with the middle domain of L-ribulose-5-phosphate 4-epimerase [Dreyer 1993]; expression in Escherichia coli XL1 blue MRF cells [Suau 2008]; expressed in Escherichia coli M-15 [pREP-4] cells [Garrabou 2010]; expression in Escherichia coli [Sans 2012]; expressed in Escherichia coli BL21(DE3) cells [Camps Bres 2015]
Purification in Escherichia coli: one step purification [Garcia-Junceda 1995]; immobilized metal-chelate affinity column chromatography [Ardao 2006]; by metal-chelate affinity chromatography and (NH4)2SO4 precipitation after ZnSO4 incubation [Suau 2008]; ammonium sulfate precipitation [Garrabou 2010]; Ni-NTA column chromatography [Camps Bres 2015]
Application in Escherichia coli: synthesis (a multienzyme system composed by recombinant dihydroxyacetone kinase from Citrobacter freundii, fuculose-1-phosphate aldolase from Escherichia coli and acetate kinase, allows a practical one-pot C-C bond formation catalyzed by dihydroxyacetone phosphate-dependent aldolases from dihydroxyacetone and an aldehyde) [Sanchez-Moreno 2004]; synthesis (expression of fuculose-1-phosphate aldolase FucA in Escherichia coli as active inclusion bodies in batch cultures and modulation of the activity of insoluble FucA by a proper selection of producing strain, culture media, and process conditions. In an optimized defined medium, FucA inclusion bodies are more active (in terms of specific activity) than the soluble protein version obtained in the same process with a conventional defined medium. Either directly or immobilized into LentikatVR beads, FucA gives product yields ranging from 65 to 76% in an aldolic reaction between DHAP and (S)-Cbz-alaninal) [Sans 2012]
Names used in Escherichia coli: L-Fuc1P aldolase [Samuel 2001]; F-1PA [Sanchez-Moreno 2004]; fuculose-1-phosphate aldolase [Sanchez-Moreno 2004, Ardao 2006, Suau 2008, Jimenez 2009]; FucA [Ardao 2006, Suau 2008, Jimenez 2009, Garrabou 2010, Sans 2012, Li 2017, Camps Bres 2015, Li 2018, Lee 2017]; L-fuculose-phosphate aldolase [Jimenez 2009, Li 2018]; L-fuculose-1-phosphate aldolase [Garrabou 2010, Li 2017, Camps Bres 2015, Lee 2017]

Protein in Methanocaldococcus jannaschii: studied in [Choi 1998, Yoon 2001, Lee 2001, Nam 2007]; fucA (Q58813) [Park 2012]
Natural substrates and products in Methanocaldococcus jannaschii: L-fuculose 1-phosphate <=> glycerone phosphate + (S)-lactaldehyde [Lee 2001]
Substrates and products in Methanocaldococcus jannaschii: L-fuculose 1-phosphate -> glycerone phosphate + (S)-lactaldehyde [Choi 1998]; glycerone phosphate + DL-glyceraldehyde -> ? [Yoon 2001]; L-fuculose 1-phosphate <=> glycerone phosphate + (S)-lactaldehyde [Yoon 2001]; dihydroxyacetone phosphate + D-glyceraldehyde -> D-psicose 1-phosphate (kinetic mechanism is sequential, ordered addition of dihydroxyacetone phosphate prior to D-glyceraldehyde) [Park 2012]; dihydroxyacetone phosphate + DL-glyceraldehyde <=> L-tagatose 1-phosphate [Park 2012]; dihydroxyacetone phosphate + L-glyceraldehyde -> L-tagatose 1-phosphate (kinetic mechanism is sequential, ordered addition of dihydroxyacetone phosphate prior to L-glyceraldehyde) [Park 2012]; dihydroxyacetone phosphate + L-lactaldehyde <=> L-fuculose-1-phosphate [Park 2012]; DL-glycerol 3-phosphate + DL-glyceraldehyde <=> D-psicose 1-phosphate [Park 2012]; rapid equilibrium ordered mechanism in which dihydroxyacetone phosphate is added and bound to the enzyme prior to DL-glyceraldehyde [Park 2012]; L-glycerol 3-phosphate + D-glyceraldehyde -> D-psicose 1-phosphate (L-glycerol 3-phosphate i.e. dihydroxyacetone phosphate, i.e. glycerone-3-phosphate) [Nam 2007]; L-glycerol 3-phosphate + glycoaldehyde -> D-ribulose 1-phosphate (L-glycerol 3-phosphate i.e. dihydroxyacetone phosphate, i.e. glycerone-3-phosphate) [Nam 2007]; L-glycerol 3-phosphate + L-glyceraldehyde -> L-tagatose 1-phosphate (L-glycerol 3-phosphate i.e. dihydroxyacetone phosphate, i.e. glycerone-3-phosphate) [Nam 2007]
Metals and ions in Methanocaldococcus jannaschii: Zn2+ (required) [Choi 1998]; Zn2+ (contains a catalytically active Zn2+ ion) [Park 2012]
Inhibitors (-) in Methanocaldococcus jannaschii: diethyldicarbonate (inactivates at 5 mM, rate is dependent on pH, glycerone phosphate protects) [Lee 2001]; D-psicose 1-phosphate (product inhibition is noncompetitive vs. dihydroxyacetone phosphate and competitive vs. DL-glyceraldehyde. Product inhibition is uncompetitive against DHAP at saturated DL-glyceraldehyde) [Park 2012]; dihydroxyacetone phosphate [Park 2012]; DL-glyceraldehyde [Park 2012]; DL-threose (competitive with respect to dihydroxyacetone phosphate and uncompetitive with respect to DL-glyceraldehyde; the dead-end inhibition patterns as assessed by varying the concentration of dihydroxyacetone phosphate at several fixed concentrations of DL-threose is uncompetitive against dihydroxyacetone phosphate at the DL-glyceraldehyde Km concentration, and the dead-end inhibition by varying the concentrations of DL-threose is competitive against DL-glyceraldehyde at the DHAP Km concentration) [Park 2012]; L-Tagatose 1-phosphate (product inhibition is noncompetitive vs. dihydroxyacetone phosphate and competitive vs. DL-glyceraldehyde. Product inhibition is uncompetitive against DHAP at saturated DL-glyceraldehyde) [Park 2012]; trimethyl phosphonoacetate (competitive with respect to dihydroxyacetone phosphate and uncompetitive with respect to DL-glyceraldehyde; dead-end inhibition as assessed by varying the dihydroxyacetone phosphate concentration at several fixed concentrations of trimethyl phosphonoacetat: in the direction of the aldol addition reaction, trimethyl phosphonoacetate is competitive vs. dihydroxyacetone phosphate at the DL-glyceraldehyde Km concentration (0.74 mM). In the direction of the aldol addition reaction, trimethyl phosphonoacetate is competitive vs. DL-glyceraldehyde at the dihydroxyacetone phosphate Km concentration (0.091 mM). The dead-end inhibition patterns as assessed by varying the concentration of DL-glyceraldehyde at several fixed concentrations of trimethyl phosphonoacetate: in the direction of the aldol addition reaction, trimethyl phosphonoacetate is competitive vs. DL-glyceraldehyde at the dihydroxyacetone phosphate Km concentration) [Park 2012]
Ki in Methanocaldococcus jannaschii: 0.01 mM for DL-glyceraldehyde (direction of aldol condensation, pH not specified in the publication, temperature not specified in the publication) [Park 2012]; 0.0123 mM for dihydroxyacetone phosphate (direction of aldol condensation, pH not specified in the publication, temperature not specified in the publication) [Park 2012]
KM in Methanocaldococcus jannaschii: 0.36 mM for glycerone phosphate (N25L mutant) [Yoon 2001]; 1.01 mM for glycerone phosphate (wild-type) [Yoon 2001]; 5 mM for glycerone phosphate (N25T mutant) [Yoon 2001]; 7.8 mM for DL-glyceraldehyde (wild-type) [Yoon 2001]; 8.2 mM for DL-glyceraldehyde (N25T mutant) [Yoon 2001]; 23.1 mM for DL-glyceraldehyde (N25L mutant) [Yoon 2001]; 0.091 mM for dihydroxyacetone phosphate (pH and temperature not specified in the publication) [Park 2012]; 0.091 mM for dihydroxyacetone phosphate (pH not specified in the publication, temperature not specified in the publication) [Park 2012]; 0.743 mM for DL-glyceraldehyde (pH not specified in the publication, temperature not specified in the publication) [Park 2012]; 0.743 mM for D-glyceraldehyde (assay with DL-glyceraldehyde, pH and temperature not specified in the publication) [Park 2012]; 0.743 mM for L-glyceraldehyde (assay with DL-glyceraldehyde, pH and temperature not specified in the publication) [Park 2012]
Specific activity in Methanocaldococcus jannaschii: 0.0133 µmol/min/mg (in the direction of hydrolysis, pH and temperature not specified in the publication) [Park 2012]; 0.0256 µmol/min/mg (in the direction of aldol condensation, pH and temperature not specified in the publication) [Park 2012]
Variants in Methanocaldococcus jannaschii: D25L (negative effect on catalytic activity and substrate recognition) [Yoon 2001]; D25T (negative effect on catalytic activity and substrate recognition) [Yoon 2001]
pH optimum in Methanocaldococcus jannaschii: 7-9 [Choi 1998]
pH range in Methanocaldococcus jannaschii: 6-10 (pH 6: about 30% of maximal activity, pH 10: about 35% of maximal activity) [Choi 1998]
Temperature optimum in Methanocaldococcus jannaschii: 50-80 °C [Choi 1998]
Thermal stability in Methanocaldococcus jannaschii: 85 °C (half-life: 24 h in presence of 0.5 M KH2PO4, half-life: 40 min in presence of 10 mM Tris-HCl) [Choi 1998]
Stability in Methanocaldococcus jannaschii: 15% isopropyl alcohol, enzyme maintains more than 90% of its activity [Choi 1998]; 50% acetonitrile, enzyme maintains more than 90% of its activity [Choi 1998]; 6 M, urea, enzyme maintains more than 90% of its activity [Choi 1998]
Names used in Methanocaldococcus jannaschii: FucA [Park 2012]; fuculose-1-phosphate aldolase [Park 2012, Nam 2007]

References:
[Chen 1987] Chen, Y.M.; Zhu, Y.; Lin, E.C.C. The organization of the fuc regulon specifying L-fucose dissimilation in Escherichia coli K12 as determined by gene cloning (1987), Mol. Gen. Genet., 210, 331-337.
[Ghalambor 1962] Ghalambor, M.A.; Heath, E.C. The metabolism of L-fucose. II. The enzymatic cleavage of L-fuculose 1-phosphate (1962), J. Biol. Chem., 237, 2427-2433.
[Ghalambor 1966] Ghalambor, M.A.; Heath, E.C. L-Fuculose 1-phosphate aldolase (1966), Methods Enzymol., 9, 538-542.
[Feingold 1972] Feingold, D.S.; Hoffee, P.A. Other deoxy sugar aldolases (1972), The Enzymes, 3rd Ed. (Boyer, P. D. , ed. ), 7, 303-321.
[Hixon 1996] Hixon, M.; Sinerius, G.; Schneider, A.; Walter, C.; Fessner, W.D.; Schloss, J.V. Quo vadis photorespiration: a tale of two aldolases (1996), FEBS Lett., 392, 281-284.
[Dreyer 1996a] Dreyer, M.K.; Schulz, G.E. Catalytic mechanism of the metal-dependent fuculose aldolase from Escherichia coli as derived from the structure (1996), J. Mol. Biol., 259, 458-466.
[Dreyer 1993] Dreyer, M.K.; Schulz, G.E. The spatial structure of the class II L-fuculose-1-phosphate aldolase from Escherichia coli (1993), J. Mol. Biol., 231, 549-553.
[Dreyer 1996b] Dreyer, M.K.; Schulz, G.E. Refined high-resolution structure of the metal-ion dependent L-fuculose-1-phosphate aldolase (class II) from Escherichia coli (1996), Acta Crystallogr. Sect. D, 52, 1082-1091.
[Choi 1998] Choi, I.G.; Cho, C.S.; Cho, Y.; Yu, Y.G. Overproduction, purification and characterization of heat stable aldolase from Methanococcus jannaschii, a hyperthermophic archaea (1998), J. Biochem. Mol. Biol., 31, 130-134.
[Garcia-Junceda 1995] Garcia-Junceda, E.; Shen, G.J.; Sugai, T.; Wong, C.H. A new strategy for the cloning, overexpression and one step purification of three DHAP-dependent aldolases: rhamnulose-1-phosphate aldolase, fuculose-1-phosphate aldolase and tagatose-1,6-diphosphate aldolase (1995), Bioorg. Med. Chem., 3, 945-953.
[Joerger 2000a] Joerger, A.C.; Gosse, C.; Fessner, W.D.; Schulz, G.E. Catalytic action of fuculose 1-phosphate aldolase (class II) as derived from structure-directed mutagenesis (2000), Biochemistry, 39, 6033-6041.
[Samuel 2001] Samuel, J.; Luo, Y.; Morgan, P.M.; Strynadka, N.C.; Tanner, M.E. Catalysis and binding in L-ribulose-5-phosphate 4-epimerase: a comparison with L-fuculose-1-phosphate aldolase (2001), Biochemistry, 40, 14772-14780.
[Yoon 2001] Yoon, H.S.; Kwon, S.J.; Han, M.S.; Yu, Y.G.; Yoon, M.Y. Mutagenic characterization of a conserved functional amino acid in fuculose-1-phosphate aldolase from Methanococcus jannaschii, a hyperthermophilic archaea (2001), J. Microbiol. Biotechnol., 11, 709-711.
[Lee 2001] Lee, B.H.; Yu, Y.G.; Kim, B.H.; Choi, J.D.; Yoon, M.Y. Fuculose-1-phosphate aldolase of Methanococcus jannaschii: Reaction of histidine residues connected with catalytic activities (2001), J. Microbiol. Biotechnol., 11, 838-844.
[Joerger 2000b] Joerger, A.C.; Mueller-Dieckmann, C.; Schulz, G.E. Structures of L-fuculose-1-phosphate aldolase mutants outlining motions during catalysis (2000), J. Mol. Biol., 303, 531-543.
[Sanchez-Moreno 2004] Sanchez-Moreno, I.; Garcia-Garcia, J.F.; Bastida, A.; Garcia-Junceda, E. Multienzyme system for dihydroxyacetone phosphate-dependent aldolase catalyzed C-C-bond formation from dihydroxyacetone (2004), Chem. Commun. (Camb.), 2004, 1634-1635.
[Ardao 2006] Ardao, I.; Benaiges, M.D.; Caminal, G.; Alvaro, G. One step purification-immobilization of fuculose-1-phosphate aldolase, a class II DHAP dependent aldolase, by using metal-chelate supports (2006), Enzyme Microb. Technol., 39, 22-27.
[Suau 2008] Suau, T.; Alvaro, G.; Benaiges, M.D.; Lopez-Santin, J. Kinetic modelling of aldolase-catalyzed addition between dihydroxyacetone phosphate and (S)-alaninal (2008), Biochem. Eng. J., 41, 95-103.
[Jimenez 2009] Jimenez, A.; Clapes, P.; Crehuet, R. Protein flexibility and metal coordination changes in DHAP-dependent aldolases (2009), Chemistry, 15, 1422-1428.
[Garrabou 2010] Garrabou, X.; Gomez, L.; Joglar, J.; Gil, S.; Parella, T.; Bujons, J.; Clapes, P. Structure-guided minimalist redesign of the L-fuculose-1-phosphate aldolase active site: expedient synthesis of novel polyhydroxylated pyrrolizidines and their inhibitory properties against glycosidases and intestinal disaccharidases (2010), Chemistry, 16, 10691-10706.
[Sans 2012] Sans, C.; Garcia-Fruitos, E.; Ferraz, R.M.; Gonzalez-Montalban, N.; Rinas, U.; Lopez-Santin, J.; Villaverde, A.; Alvaro, G. Inclusion bodies of fuculose-1-phosphate aldolase as stable and reusable biocatalysts (2012), Biotechnol. Prog., 28, 421-427.
[Park 2012] Park, H.C.; Park, J.S.; Choi, J.D.; Dabrowski, M.; Atkins, W.M.; Yoon, M.Y. Kinetic mechanism of fuculose-1-phosphate aldolase from the hyperthermophilic archaeon Methanococcus jannaschii (2012), Enzyme Microb. Technol., 50, 209-214.
[Nam 2007] Nam, Shin, J.E.; Kim, M.J.; Choi, J.A.; Chun, K,H. Characterization of aldolase from Methanococcus jannaschii by gas chromatography (2007), J. Biochem. Mol. Biol., 40, 801-804.
[Garrabou 2011] Garrabou, X.; Calveras, J.; Joglar, J.; Parella, T.; Bujons, J.; Clapes, P. Highly efficient aldol additions of DHA and DHAP to N-Cbz-amino aldehydes catalyzed by L-rhamnulose-1-phosphate and L-fuculose-1-phosphate aldolases in aqueous borate buffer (2011), Org. Biomol. Chem., 9, 8430-8436.
[Li 2017] Li, A.; Cai, L.; Chen, Z.; Wang, M.; Wang, N.; Nakanishi, H.; Gao, X.D.; Li, Z. Recent advances in the synthesis of rare sugars using DHAP-dependent aldolases (2017), Carbohydr. Res., 452, 108-115 .
[Camps Bres 2015] Camps Bres, F.; Guerard-Hélaine, C.; Hélaine, V.; Fernandes, C.; Sanchez-Moreno, I.; Traikia, M.; Garcia-Junceda, E.; Lemaire, M. L-Rhamnulose-1-phosphate and L-fuculose-1-phosphate aldolase mediated multi-enzyme cascade systems for nitrocyclitol synthesis (2015), J. Mol. Catal. B, 114, 50-57 .
[Li 2018] Li, Z.J.; Hong, P.H.; Da, Y.Y.; Li, L.K.; Stephanopoulos, G. Metabolic engineering of Escherichia coli for the production of L-malate from xylose (2018), Metab. Eng., 48, 25-32 .
[Lee 2017] Lee, S.H.; Hong, S.H.; An, J.U.; Kim, K.R.; Kim, D.E.; Kang, L.W.; Oh, D.K. Structure-based prediction and identification of 4-epimerization activity of phosphate sugars in class II aldolases (2017), Sci. Rep., 7, 1934 .